# AKT1S1+DEPTOR+MLST8+MTOR+RPTOR
Organism: Homo sapiens
Identifier: complex of P42345_Q8N122_Q8TB45_Q96B36_Q9BVC4

Regulation collected from pathway and interaction resources:
- MAPK3 (Mitogen-activated protein kinase 3) activates AKT1S1+DEPTOR+MLST8+MTOR+RPTOR [SIGNOR; PMID 19143636, 19346248, 19864431, 21071439, 21757713]
- PRKAA1+PRKAA2+PRKAB1+PRKAB2+PRKAG1+PRKAG2+PRKAG3 complex inhibits AKT1S1+DEPTOR+MLST8+MTOR+RPTOR [SIGNOR; PMID 18439900, 20083114, 21460634, 23863160]
- AKT1 (RAC-alpha serine/threonine-protein kinase) activates AKT1S1+DEPTOR+MLST8+MTOR+RPTOR [SIGNOR; PMID 15829723, 17130464, 20138985]
- AKT2 (RAC-beta serine/threonine-protein kinase) activates AKT1S1+DEPTOR+MLST8+MTOR+RPTOR [SIGNOR; PMID 17277771, 17386266]
- DEPTOR (DEP domain-containing mTOR-interacting protein) inhibits AKT1S1+DEPTOR+MLST8+MTOR+RPTOR [SIGNOR; PMID 19446321, 25628925]
- RHEB (GTP-binding protein Rheb) activates AKT1S1+DEPTOR+MLST8+MTOR+RPTOR [SIGNOR; PMID 19222999, 19299511]
- AKT1S1+DEPTOR+MLST8+MTOR+RPTOR complex activates AKT1S1+DEPTOR+MLST8+MTOR+RPTOR [SIGNOR; PMID 18372248]
- ATG13+RB1CC1+ULK1 complex inhibits AKT1S1+DEPTOR+MLST8+MTOR+RPTOR [SIGNOR; PMID 23863160]
- CIB2 (Calcium and integrin-binding family member 2) inhibits AKT1S1+DEPTOR+MLST8+MTOR+RPTOR [SIGNOR; PMID 34162842]
- CILK1 (Serine/threonine-protein kinase ICK) activates AKT1S1+DEPTOR+MLST8+MTOR+RPTOR [SIGNOR; PMID 22356909]
- DYRK3 (Dual specificity tyrosine-phosphorylation-regulated kinase 3) inhibits AKT1S1+DEPTOR+MLST8+MTOR+RPTOR [SIGNOR; PMID 23415227]
- GABARAP (Gamma-aminobutyric acid receptor-associated protein) activates AKT1S1+DEPTOR+MLST8+MTOR+RPTOR [SIGNOR; PMID 11146101]
- LARP1 (La-related protein 1) activates AKT1S1+DEPTOR+MLST8+MTOR+RPTOR [SIGNOR; PMID 28650797]
- LNPK (Endoplasmic reticulum junction formation protein lunapark) activates AKT1S1+DEPTOR+MLST8+MTOR+RPTOR [SIGNOR; PMID 32433973]
- MTMR3 (Phosphatidylinositol-3,5-bisphosphate 3-phosphatase MTMR3) inhibits AKT1S1+DEPTOR+MLST8+MTOR+RPTOR [SIGNOR; PMID 26787466]
- PIH1D1 (PIH1 domain-containing protein 1) activates AKT1S1+DEPTOR+MLST8+MTOR+RPTOR [SIGNOR; PMID 24036451]
- RAB1A (Ras-related protein Rab-1A) activates AKT1S1+DEPTOR+MLST8+MTOR+RPTOR [SIGNOR; PMID 27479033]
- RPS6KA1 (Ribosomal protein S6 kinase alpha-1) activates AKT1S1+DEPTOR+MLST8+MTOR+RPTOR [SIGNOR; PMID 18722121]
- RRAGA+RRAGC complex activates AKT1S1+DEPTOR+MLST8+MTOR+RPTOR [SIGNOR; PMID 20381137]
- RRAGC (Ras-related GTP-binding protein C) activates AKT1S1+DEPTOR+MLST8+MTOR+RPTOR [SIGNOR; PMID 20006481]
- RRAGD (Ras-related GTP-binding protein D) activates AKT1S1+DEPTOR+MLST8+MTOR+RPTOR [SIGNOR; PMID 20006481]
- TELO2 (Telomere length regulation protein TEL2 homolog) activates AKT1S1+DEPTOR+MLST8+MTOR+RPTOR [SIGNOR; PMID 20427287]
- TTI1 (TELO2-interacting protein 1 homolog) activates AKT1S1+DEPTOR+MLST8+MTOR+RPTOR [SIGNOR; PMID 20427287]

Intercellular roles and location: intracellular